FGF6
Organism: Homo sapiens
Identifier: P10767
Protein name: Fibroblast growth factor 6

Regulation collected from pathway and interaction resources:
1. FGFR1 (Fibroblast growth factor receptor 1) acts on FGF6 [CellCall, HPRD, PhosphoPoint, Wang; PMID 8663044]
2. FGFR2 (Fibroblast growth factor receptor 2) acts on FGF6 [CellCall, HPRD, PhosphoPoint, Wang; PMID 8663044]
3. FGFR3 (Fibroblast growth factor receptor 3) acts on FGF6 [CellCall, HPRD, PhosphoPoint, Wang; PMID 8663044]
4. FGFR4 (Fibroblast growth factor receptor 4) acts on FGF6 [CellCall, HPRD, PhosphoPoint, Wang; PMID 1385111]
5. Signalling regulators without a cited paper, each inhibits FGF6: MAPK1, MAPK3, SRC [Wang]
6. RBPJ (Recombining binding protein suppressor of hairless) induces transcription of FGF6 [TFactS; PMID 15979417]

Intercellular roles and location: ecm, extracellular, intracellular, ligand, secreted, transmembrane, transmembrane predicted
SignaLink pathways: Receptor tyrosine kinase